Pathway figure: Cholesterol homeostatic processes governing the vertebrate retina
Paper: Cholesterol homeostasis in the vertebrate retina: biology and pathobiology. Sriganesh Ramachandra Rao, et al. J Lipid Res. 2021;62:100057. PMC8010701, Fig. 3
Text mining of the figure suggests these Homo sapiens genes: APOB, LRP1, LDLR, CD36, ABCA1, RPE, ACAT1, CYP27A1, HMGCR, MVK, SQLE, DHCR24, CYP46A1

Caption: Hypothetical model of cholesterol homeostatic processes governing the vertebrate retina. The mevalonate pathway is active in both the RPE and the neural retina; however, the exact contributions of each of the retinal cell types to the overall synthesis and steady-state content of cholesterol in the retina remains to be determined. The RPE is capable of ABCA1-mediated bidirectional sterol efflux. The RPE also may exhibit apical secretion of APO-E–containing LDL, as well as LDLR-dependent uptake of LDL, and CD36-dependent uptake of OxLDL from the choroid. CD36 is also involved in diurnal uptake of rod outer segment (OS) tips; however, lipid hydroperoxides and oxysterols may competitively inhibit this process. Müller glia actively synthesize, package (with APO-E and APO-J), and secrete cholesterol, which then can be taken up by neighboring neurons. Sterol efflux from the neural retina is dependent on the activities of CYP27A1, CYP46A1, LXRs, and ABCA1. Excess retinal cholesterol may be esterified and stored as lipid droplets by the activity of ACAT1 and LCAT. Oxidative stress, involving both enzymatic and nonenzymatic processes, can lead to oxysterol formation; those by-products either are removed from the cell by sterol efflux or remain and accumulate in lipid droplets and cellular membranes, which can result in retinal pathology. (See and text for definition of abbreviations.)
